Pseudomonas aeruginosa PA14 (BioModels MODEL2205090001): Glycine, serine and threonine metabolism
Organism: Pseudomonas aeruginosa UCBPP-PA14
24 reactions and 38 genes.
The model assigns no subsystems; reactions are grouped by the KEGG pathway of their KEGG reaction, so a group may be only a fragment of its pathway.

1. Aspartate kinase (ASPK), EC 2.7.2.4
   L-Aspartate + ATP <=> 4-Phospho-L-aspartate + ADP  (cytosol)
   Genes: PA14_52580

2. Aspartate-semialdehyde dehydrogenase (ASAD), EC 1.2.1.11
   L-Aspartate 4-semialdehyde + NADP+ + Phosphate <=> 4-Phospho-L-aspartate + H+ + NADPH  (cytosol)
   Genes: PA14_23800

3. Cystathionine g lyase (CYSTGL), EC 4.4.1.1
   L-Cystathionine + H2O => 2-Oxobutanoate + L-Cysteine + Ammonium  (cytosol)
   Genes: PA14_05230

4. Homoserine kinase (HSK), EC 2.7.1.39, 3.1.3.3
   ATP + L-Homoserine => ADP + H+ + O-Phospho-L-homoserine  (cytosol)
   Genes: PA14_72510 or PA14_41830

5. Threonine synthase (THRS), EC 4.2.3.1
   H2O + O-Phospho-L-homoserine => Phosphate + L-Threonine  (cytosol)
   Genes: PA14_16090

6. L-threonine deaminase (THRD_L), EC 4.3.1.19
   L-Threonine => 2-Oxobutanoate + Ammonium  (cytosol)
   Genes: PA14_04320 or PA14_29410 or PA14_47100 or PA14_53260

7. Phosphoglycerate mutase (PGM), EC 5.4.2.12, 5.4.2.1, 5.4.2.11
   D-Glycerate 2-phosphate <=> 3-Phospho-D-glycerate  (cytosol)
   Genes: PA14_67770

8. Phosphoglycerate dehydrogenase (PGCD), EC 1.1.1.95
   3-Phospho-D-glycerate + NAD+ => 3-Phosphohydroxypyruvate + H+ + NADH  (cytosol)
   Genes: PA14_04110

9. Phosphoserine phosphatase (L-serine) (PSP_L), EC 3.1.3.3
   H2O + O-Phospho-L-serine => Phosphate + L-Serine  (cytosol)
   Genes: PA14_65560

10. L-cysteine (CYS), EC 4.2.1.22, 4.4.1.1
   Hydrogen sulfide + L-Serine => L-Cysteine + H2O  (cytosol)
   Genes: PA14_05220

11. Glycine hydroxymethyltransferase, reversible (GHMT2r), EC 2.1.2.1
   L-Serine + 5,6,7,8-Tetrahydrofolate <=> Glycine + H2O + 5,10-Methylenetetrahydrofolate  (cytosol)
   Genes: PA14_71460 or PA14_33010 or PA14_60890

12. L-serine deaminase (SERD_L), EC 4.3.1.19, 4.3.1.15, 4.3.1.17
   L-Serine => Ammonium + Pyruvate  (cytosol)
   Genes: PA14_71060 or PA14_33030

13. Tryptophan synthase (indoleglycerol phosphate) (TRPS1), EC 4.2.1.20
   C'-(3-Indolyl)-glycerol 3-phosphate + L-Serine => Glyceraldehyde 3-phosphate + H2O + L-Tryptophan  (cytosol)
   Genes: PA14_00440 and PA14_00450

14. Sarcosine oxidase (SARCOX), EC 1.5.3.1
   H2O + O2 + Sarcosine => Formaldehyde + Glycine + Hydrogen peroxide  (cytosol)
   Genes: PA14_71470 and PA14_71490 and PA14_71500 and PA14_71510

15. D-serine deaminase (SERD_D), EC 4.3.1.18
   D-Serine => Ammonium + Pyruvate  (cytosol)
   Genes: PA14_20650

16. Aminopropanol dehydrogenase reversible (APPLDHr), EC 1.1.1.75, 2.3.1.37
   Aminoacetone + H+ + NADH <=> 1-Aminopropan-2-ol + NAD+  (cytosol)

17. choline dehydrogenase (FAD-dependent) (rxn10062), EC 1.1.99.1
   FAD + Choline <=> FADH2 + Betaine aldehyde  (cytosol)
   Genes: PA14_70940 or PA14_04780 or PA14_16390 or PA14_10850 or PA14_37100

18. Betaine-aldehyde dehydrogenase (BETALDHx), EC 1.2.1.8
   Betaine aldehyde + H2O + NAD+ => Glycine betaine + 2 H+ + NADH  (cytosol)
   Genes: PA14_70950

19. Betaine-homocysteine S-methyltransferase (BHMT), EC 2.1.1.5
   Glycine betaine + L-Homocysteine => L-Methionine + N,N-Dimethylglycine  (cytosol)
   Genes: PA14_24290

20. Betaine-aldehyde dehydrogenase (BETALDHy), EC 1.2.1.8
   Betaine aldehyde + H2O + NADP+ => Glycine betaine + 2 H+ + NADPH  (cytosol)
   Genes: PA14_70950

21. Hydroxypyruvate reductase (NADH) (HPYRRx), EC 1.1.1.81, 1.1.1.26, 1.1.1.29
   Hydroxypyruvate + H+ + NADH => (R)-Glycerate + NAD+  (cytosol)
   Genes: PA14_61210

22. Glycerate kinase (GLYCK), EC 2.7.1.31
   ATP + (R)-Glycerate => 3-Phospho-D-glycerate + ADP + H+  (cytosol)
   Genes: PA14_50760

23. DABAAT, EC 2.6.1.76
   L-2,4-Diaminobutanoate + 2-Oxoglutarate + H+ <=> L-Aspartate 4-semialdehyde + L-Glutamate  (cytosol)
   Genes: PA14_33500 or PA14_35890

24. Homoserine dehydrogenase (NADPH) (HSDy), EC 1.1.1.3
   L-Homoserine + NADP+ <=> L-Aspartate 4-semialdehyde + H+ + NADPH  (cytosol)
   Genes: PA14_16070